Text mining of the figure suggests these Homo sapiens genes: NAPA, NONO, NOS2, FES, NOS3, RAB34, NOC2L, MT-CYB, CPSF4, CTNNBL1, NOS1, NAPB

Caption: Denitrification pathway (a) and regulation (b) in bacteria. In (a), the topological organization of denitrification enzymes is shown. The membrane-bound (NarGHI), and periplasmic, (NapABC) nitrate reductases as well as the nitrite reductases (Cu-type or cd1-type), nitric oxide reductases (cNor, qNor, and qCuANor), and nitrous oxide reductase (NosZ) are shown. (b) Regulatory network of denitrification genes in response to O2 concentration, nitrate/nitrite, and nitric oxide (NO). Positive regulation is denoted by arrows, and negative regulation is indicated by perpendicular lines. Further details are given in the text.
Paper: Bacterial Adaptation of Respiration from Oxic to Microoxic and Anoxic Conditions: Redox Control. Emilio Bueno, et al. Antioxid Redox Signal. 2012 Apr 15;16(8):819-852. PMC3283443, FIG. 13
Pathway figure: Denitrification pathway (a) and regulation (b) in bacteria
